Pathway: tetrahydrofolate interconversion
Organism: Caulobacter vibrioides (strain ATCC 19089 / CIP 103742 / CB 15) (Caulobacter crescentus)

Class: One-carbon metabolism

Member: Bifunctional protein FolD, gene folD (CC_1217), UniProt Q9A8Y0, EC 1.5.1.5, 3.5.4.9
  (6R)-5,10-methylene-5,6,7,8-tetrahydrofolate + NADP(+) = (6R)-5,10-methenyltetrahydrofolate + NADPH [RHEA:22812]
  (6R)-5,10-methenyltetrahydrofolate + H2O = (6R)-10-formyltetrahydrofolate + H(+) [RHEA:23700]
  Function: Catalyzes the oxidation of 5,10-methylenetetrahydrofolate to 5,10-methenyltetrahydrofolate and then the hydrolysis of 5,10-methenyltetrahydrofolate to 10-formyltetrahydrofolate.
  Evidence for the pathway: by sequence model
Member: Serine hydroxymethyltransferase, gene glyA (CC_1357), UniProt Q9A8J6, EC 2.1.2.1
  (6R)-5,10-methylene-5,6,7,8-tetrahydrofolate + glycine + H2O = (6S)-5,6,7,8-tetrahydrofolate + L-serine [RHEA:15481]
  Cofactors: pyridoxal 5'-phosphate
  Location: Cytoplasm
  Function: Catalyzes the reversible interconversion of serine and glycine with tetrahydrofolate (THF) serving as the one-carbon carrier. This reaction serves as the major source of one-carbon groups required for the biosynthesis of purines, thymidylate, methionine, and other important biomolecules. Also exhibits THF-independent aldolase activity toward beta-hydroxyamino acids, producing glycine and aldehydes, via a retro-aldol mechanism.
  Evidence for the pathway: by sequence model
